Organism: Glarea lozoyensis ATCC 20868
Core enzymes: HR-PKS, NRPS

Genes, in cluster order
- GLP450-1 (GLAREA_10030; EPE34336.1; 546 aa, -): cytochrome P450 monooxygenase GLP450-1
- GLP450-2 (GLAREA_10031; EPE34337.1; 521 aa, +): cytochrome P450 monooxygenase GLP450-2
- GLHYD (GLAREA_10032; EPE34338.1; 281 aa, +): alpha/beta hydrolase GLHYD
- GLOXY1 (GLAREA_10033; EPE34339.1; 321 aa, -): 2OG-Fe(II)-dependent dioxygenase GLOXY1
- GLPKS4 (GLAREA_10034; EPE34340.1; 2531 aa, -): polyketide synthase GLPKS4
- GLNRPS4 (GLAREA_10035; EPE34341.1; 7229 aa, +): nonribosomal peptide synthetase GLNRPS4
- GLTRT (GLAREA_10036; EPE34342.1; 1495 aa, +): ABC transporter GLTRT
- GLhtyD (GLAREA_10037; EPE34343.1; 870 aa, -): aconitase GLHtyD
- GLhtyC (GLAREA_10038; EPE34344.1; 373 aa, +): isopropyl malate dehydrogenase GLHtyC
- GLhtyA (GLAREA_10039; EPE34345.1; 624 aa, -): isopropyl malate synthase GLHtyA
- GLhtyB (GLAREA_10040; EPE34346.1; 358 aa, -): transaminase GLHtyB
- GLOXY2 (GLAREA_10041; EPE34347.1; 328 aa, -): 2OG-Fe(II)-dependent dioxygenase GLOXY2
- GLOXY3 (GLAREA_10042; EPE34348.1; 328 aa, +): 2OG-Fe(II)-dependent dioxygenase GLOXY3
- GLligase (GLAREA_10043; EPE34349.1; 568 aa, -): CoA ligase GLligase
- GLOXY4 (GLAREA_10044; EPE34350.1; 332 aa, +): 2OG-Fe(II)-dependent dioxygenase GLOXY4
- GLHYP (GLAREA_10045; EPE34351.1; 682 aa, -): hypothetical protein GLHYP

References: PMID 23688303, doi:10.1186/1471-2164-14-339

The cluster makes pneumocandin A0 (FunBGCs FBGC00329).